pch (ZFIN:ZDB-GENE-070117-2251)
GO-CAM causal activity model. Organism: Danio rerio.

Annotated activities:
- ZDB-GENE-070117-2251 acts causally upstream of or within developmental pigmentation [PMID 9007256]